Leucyl-cystinyl aminopeptidase (gene LNPEP, UniProt Q9UIQ6, HMDBP02475, locus 5q15); also called Cystinyl aminopeptidase, IRAP, Insulin-regulated membrane aminopeptidase, Insulin-responsive aminopeptidase, Leucyl-cystinyl aminopeptidase, pregnancy serum form, OTase, Oxytocinase, P-LAP, Placental leucine aminopeptidase

Organism: Homo sapiens
EC: 3.4.11.3
Location: Leucyl-cystinyl aminopeptidase; pregnancy serum form:Secreted
General function: Involved in proteolysis
Specific function: Release of an N-terminal amino acid, cleaves before cysteine, leucine as well as other amino acids. Degrades peptide hormones such as oxytocin, vasopressin and angiotensin III, and plays a role in maintaining homeostasis during pregnancy. May be involved in the inactivation of neuronal peptides in the brain. Cleaves Met-enkephalin and dynorphin. Binds angiotensin IV and may be the angiotensin IV receptor in the brain
Domains: Peptidase_M1 (PF01433)

Associated metabolites
Oxytocin; Vasopressin; Angiotensin IV; Zinc; Dynorphin

Gene Ontology
Function: metallopeptidase activity; peptidase activity, acting on l-amino acid peptides; peptidase activity; cation binding; ion binding; metal ion binding; binding; catalytic activity; hydrolase activity; transition metal ion binding; zinc ion binding
Process: metabolic process; proteolysis; protein metabolic process; macromolecule metabolic process

References
PMID 19349973, PMID 18669648, PMID 17389395, PMID 8550619, PMID 9177475, PMID 10759854, PMID 11389728, PMID 8119729, PMID 1731608, PMID 11707427